Thiamine diphosphate biosynthesis in Salmonella gallinarum (strain 287/91 / NCTC 13346)

Class: Cofactor biosynthesis

Member: Phosphomethylpyrimidine synthase, gene thiC (SG3442), UniProt B5RFJ0, EC 4.1.99.17
  5-amino-1-(5-phospho-beta-D-ribosyl)imidazole + S-adenosyl-L-methionine = 4-amino-2-methyl-5-(phosphooxymethyl)pyrimidine + CO + 5'-deoxyadenosine + formate + L-methionine + 3 H(+) [RHEA:24840]
  Cofactors: [4Fe-4S] cluster
  Function: Catalyzes the synthesis of the hydroxymethylpyrimidine phosphate (HMP-P) moiety of thiamine from aminoimidazole ribotide (AIR) in a radical S-adenosyl-L-methionine (SAM)-dependent reaction.
  Evidence for the pathway: by sequence model
Member: Thiazole synthase, gene thiG (SG3446), UniProt B5RFJ4, EC 2.8.1.10
  [ThiS sulfur-carrier protein]-C-terminal-Gly-aminoethanethioate + 2-iminoacetate + 1-deoxy-D-xylulose 5-phosphate = [ThiS sulfur-carrier protein]-C-terminal Gly-Gly + 2-[(2R,5Z)-2-carboxy-4-methylthiazol-5(2H)-ylidene]ethyl phosphate + 2 H2O + H(+) [RHEA:26297]
  Location: Cytoplasm
  Function: Catalyzes the rearrangement of 1-deoxy-D-xylulose 5-phosphate (DXP) to produce the thiazole phosphate moiety of thiamine. Sulfur is provided by the thiocarboxylate moiety of the carrier protein ThiS. In vitro, sulfur can be provided by H(2)S.
  Evidence for the pathway: by sequence model
Member: tRNA sulfurtransferase, gene thiI (SG0436), UniProt B5R6S6, EC 2.8.1.4
  [ThiI sulfur-carrier protein]-S-sulfanyl-L-cysteine + a uridine in tRNA + 2 reduced [2Fe-2S]-[ferredoxin] + ATP + H(+) = [ThiI sulfur-carrier protein]-L-cysteine + a 4-thiouridine in tRNA + 2 oxidized [2Fe-2S]-[ferredoxin] + AMP + diphosphate [RHEA:24176]
  [ThiS sulfur-carrier protein]-C-terminal Gly-Gly-AMP + S-sulfanyl-L-cysteinyl-[cysteine desulfurase] + AH2 = [ThiS sulfur-carrier protein]-C-terminal-Gly-aminoethanethioate + L-cysteinyl-[cysteine desulfurase] + A + AMP + 2 H(+) [RHEA:43340]
  Location: Cytoplasm
  Evidence for the pathway: by sequence model

Sub-pathway: 4-methyl-5-(2-phosphoethyl)-thiazole from 5-(2-hydroxyethyl)-4-methylthiazole
Step 1 of 1: Hydroxyethylthiazole kinase, gene thiM (SG2180), UniProt B5RBY7, EC 2.7.1.50
  5-(2-hydroxyethyl)-4-methylthiazole + ATP = 4-methyl-5-(2-phosphooxyethyl)-thiazole + ADP + H(+) [RHEA:24212]
  Cofactors: Mg(2+)
  Function: Catalyzes the phosphorylation of the hydroxyl group of 4-methyl-5-beta-hydroxyethylthiazole (THZ).
  Evidence for the pathway: by sequence model

Sub-pathway: thiamine phosphate from 4-amino-2-methyl-5-diphosphomethylpyrimidine and 4-methyl-5-(2-phosphoethyl)-thiazole
Step 1 of 1: Thiamine-phosphate synthase, gene thiE (SG3443), UniProt B5RFJ1, EC 2.5.1.3
  2-[(2R,5Z)-2-carboxy-4-methylthiazol-5(2H)-ylidene]ethyl phosphate + 4-amino-2-methyl-5-(diphosphooxymethyl)pyrimidine + 2 H(+) = thiamine phosphate + CO2 + diphosphate [RHEA:47844]
  2-(2-carboxy-4-methylthiazol-5-yl)ethyl phosphate + 4-amino-2-methyl-5-(diphosphooxymethyl)pyrimidine + 2 H(+) = thiamine phosphate + CO2 + diphosphate [RHEA:47848]
  4-methyl-5-(2-phosphooxyethyl)-thiazole + 4-amino-2-methyl-5-(diphosphooxymethyl)pyrimidine + H(+) = thiamine phosphate + diphosphate [RHEA:22328]
  Cofactors: Mg(2+)
  Evidence for the pathway: by sequence model

Sub-pathway: thiamine phosphate from thiamine
Step 1 of 1: Thiamine kinase, gene thiK (SG1914), UniProt B5RB94, EC 2.7.1.89
  thiamine + ATP => thiamine phosphate + ADP + H(+) [RHEA:12012]
  Evidence for the pathway: by sequence model
